ERCC2 mutation
KEGG variant 2068v1, Homo sapiens
Type: Loss of function
Gene: ERCC2  general transcription and DNA repair factor IIH helicase subunit XPD isoform 1

[Variations]
* mutations; OmimVar: 126340

[Networks]
* Nucleotide excision repair (nt06502)

[Diseases]
* Trichothiodystrophy (H00866)
* Xeroderma pigmentosum (H01428)
* Cerebro-oculo-facio-skeletal syndrome (H02570)

[References]
* Frederick GD et al. Structural and mutational analysis of the xeroderma pigmentosum group D (XPD) gene. Hum Mol Genet 3:1783-8 (1994) PMID:7849702
* Abdulrahman W et al. ARCH domain of XPD, an anchoring platform for CAK that conditions TFIIH DNA repair and transcription activities. Proc Natl Acad Sci U S A 110:E633-42 (2013) doi:10.1073/pnas.1213981110
